Complex: Adrb1-Pik3cg complex
Organism: Mus musculus
Source: CORUM 5.0

Subunits:
Adrb1
Pik3cg